Proposed mechanism of luteolin on suppressing microcirculatory disturbance caused by cell adhesion
Luteolin ameliorates lipopolysaccharide-induced microcirculatory disturbance through inhibiting leukocyte adhesion in rat mesenteric venules. Jie Su, et al. BMC Complement Med Ther. 2021;21:33. PMC7807763, F6

The proposed mechanism of luteolin on suppressing microcirculatory disturbance caused by cell adhesion. Luteolin could decrease the expression of adhesion molecules and pro-inflammatory cytokines by inhibiting LPS/TLR4/NF-κB signaling pathway, which would suppress LPS-induced leukocyte adhesion. Subsequently, the other processes of microcirculatory disturbance induced by LPS such as hydrogen peroxide production, mast cell degranulation, blood flow reduced and mesenteric artery pathological changes were also improved

Automatic matches of the figure's words to Homo sapiens gene names (unchecked): IRF6, TLR4, MYD88, NFKB1, TNF, ICAM1, ICAM2, ICAM3, ICAM4, ICAM5, CXCL8, SPACA9, SPG21, RN7SL263P, IK, DYRK3
